Pathway figure: Immunologic and genomic hallmarks of sarcomatoid dedifferentiation in renal cell carcinoma (RCC)
Paper: Sarcomatoid Dedifferentiation in Renal Cell Carcinoma: From Novel Molecular Insights to New Clinical Opportunities. Véronique Debien, et al. Cancers (Basel). 2020 Jan;12(1):99. PMC7016737, F1
Possible Homo sapiens genes, matched automatically to the figure's text: CD274, PDCD1, YY1AP1, TP53

Caption: Immunologic and genomic hallmarks of sarcomatoid dedifferentiation in renal cell carcinoma (RCC). (a) Sarcomatoid renal cell carcinomas (sRCCs) are associated with higher programmed cell death ligand-1 (PD-L1) expression on tumor cells and higher lymphocyte infiltration. (b) Recurrent alterations of cell cycle inhibitors CDKN2A/B promote cell proliferation and epithelial/mesenchymal transition. (c) Loss of chromatin-remodeling genes BAP1 and ARID1A induce genome-wide expression deregulation. (d) Loss of Merlin, encoded by the NF2 gene, promotes Hippo pathway activation, leading to growth and aggressiveness. (e) Loss of tumor suppressor gene TP53 favors survival and proliferation.
